MNXR164155: reaction in the MetaNetX namespace

Reaction: GDP (MNXM1103285) + H(+) (MNXM1) + an alpha-D-Man-(1->3)-alpha-D-Man-(1->2)-alpha-D-Man-(1->2)-alpha-D-Man-3-O-(Ser/Thr)-[protein] (MNXM743925) = GDP-alpha-D-mannose (MNXM1104188) + an alpha-D-Man-(1->2)-alpha-D-Man-(1->2)-alpha-D-Man-3-O-(Ser/Thr)-[protein] (MNXM743923)
Mass and charge balanced.
Compounds:
- GDP (MNXM1103285; chebi:58189), C10H12N5O11P2, charge -3, SMILES NC1=NC2=C(N=CN2[C@@H]2O[C@H](COP(=O)([O-])OP(=O)([O-])[O-])[C@@H](O)[C@H]2O)C(=O)N1
- H(+) (MNXM1; mnx:PROTON), H, charge 1, SMILES [H+]
- an alpha-D-Man-(1->3)-alpha-D-Man-(1->2)-alpha-D-Man-(1->2)-alpha-D-Man-3-O-(Ser/Thr)-[protein] (MNXM743925; metacycM:Man-13-Man-12-Man-12-Man-Proteins), C27H44NO22*3, charge 0, SMILES [*]N[C@H](C([*])=O)C([*])O[C@H]1O[C@H](CO)[C@@H](O)[C@H](O)[C@@H]1O[C@H]1O[C@H](CO)[C@@H](O)[C@H](O)[C@@H]1O[C@H]1O[C@H](CO)[C@@H](O)[C@H](O[C@H]2O[C@H](CO)[C@@H](O)[C@H](O)[C@@H]2O)[C@@H]1O
- GDP-alpha-D-mannose (MNXM1104188; chebi:57527), C16H23N5O16P2, charge -2, SMILES NC1=NC2=C(N=CN2[C@@H]2O[C@H](COP(=O)([O-])OP(=O)([O-])O[C@H]3O[C@H](CO)[C@@H](O)[C@H](O)[C@@H]3O)[C@@H](O)[C@H]2O)C(=O)N1
- an alpha-D-Man-(1->2)-alpha-D-Man-(1->2)-alpha-D-Man-3-O-(Ser/Thr)-[protein] (MNXM743923; metacycM:Man-12-Man-12-Man-Proteins), C21H34NO17*3, charge 0, SMILES [*]N[C@H](C([*])=O)C([*])O[C@H]1O[C@H](CO)[C@@H](O)[C@H](O)[C@@H]1O[C@H]1O[C@H](CO)[C@@H](O)[C@H](O)[C@@H]1O[C@H]1O[C@H](CO)[C@@H](O)[C@H](O)[C@@H]1O
EC numbers: 2.4.1

The same reaction in each source database:
- MetaCyc RXN-19016: GDP-alpha-D-mannose + an alpha-D-Man-(1->2)-alpha-D-Man-(1->2)-alpha-D-Man-3-O-(Ser/Thr)-[protein] => an alpha-D-Man-(1->3)-alpha-D-Man-(1->2)-alpha-D-Man-(1->2)-alpha-D-Man-3-O-(Ser/Thr)-[protein] + GDP + H+
